CpxAR Two-Component Signal Transduction System

Organism: Escherichia coli K-12 MG1655
Source: EcoCyc 27.1

Identifier: PWY0-1485
Synonyms: CpxAR; Cpx Pathway
Pathway class: Signal transduction pathways
Evidence: experimental
References: PMID 26882435, 21602801, 28621879, 19013277, 28923010, 9159398, 23564175, 25870061, 27039284, 25294881, 25246476, 23335416, 23264577, 31799211, 33172971, 34484867, 32529293, 35154019, 28760851, 35695460, 15522865, 9401031

Summary:
CpxAR is a two-component system which functions to protect the inner membrane against stress; it is one of several envelope stress response systems by which the cell monitors the envelope for defects and damage and mediates a response to restore homeostasis (see [PMID 22092948, 28674071, 27839654]). 

The Cpx system comprises the membrane associated histidine kinase CpxA and the cytoplasmic transcriptional regulator CpxR [PMID 8294007]. In the prototypical system depicted here, CpxA responds to envelope stress through autophosphorylation and subsequent phosphotransfer to CpxR; phosphorylated CpxR acts as a transcription factor whose targets mediate a response that aims to restore envelope homeostasis. 

CpxA has both kinase and phosphatase functions and the ratio of these two activities may regulate output of the Cpx pathway in vivo [PMID 9401031] (and see further [PMID 10464196, 10972835, 12670966]). A diverse array of stimuli, many of which modulate the properties of the inner membrane, induce the Cpx response (reviewed by [PMID 22092888]). The outer membrane lipoprotein NlpE acts as a 'sentry protein' and activates the Cpx pathway to provide a protective response when lipoprotein transport to the outer membrane is disturbed or when oxidative folding is impaired [PMID 28416660, 30833359]; NlpE mislocalization at the inner membrane signals lipoprotein sorting stress to the Cpx system [PMID 31138744]. NlpE interacts with OmpA; NlpE and OmpA are required to activate the Cpx response in surface-adhered cells [PMID 37022159]. The Cpx pathway is activated in response to envelope signals generated in cells utilizing long chain fatty acids (LCFAs) (eg cells growing in oleate); during LCFA metabolism, ubiquinone is limiting for periplasmic disulfide bond formation and CpxAR is the primary system that senses and responds to this redox imbalance [PMID 33079953].

Phosphorylated CpxR is a dual transcriptional regulator; the size of the Cpx regulon is large - dozens of target genes have been identified with functions relating to protein folding and degradation, chemotaxis, multidrug efflux, DNA repair, bacterial adherence and motility (reviewed by [PMID 16487683]). The Cpx regulon (characterized in K-12 strain MC4100 overexpressing NlpE) is enriched for inner membrane-associated proteins and functions [PMID 23564175] (see also [PMID 19103922]). CpxR-regulated genes, characterized in K-12 strain BW25113, are functionally diverse; the involvement of several direct targets in resistance to acid and cationic antimbicrobial peptide stress has been determined [PMID 36069452].

CpxP is a periplasmic accessory protein that acts as both a negative feedback regulator for the pathway and an effector of the stress response; direct interaction between CpxP (one of the most strongly induced proteins upon pathway activation) and CpxA inhibits the autophosphorylation of CpxA; under specific stress conditions CpxP is displaced from CpxA and the Cpx response is activated [PMID 17259177, 21239493, 21317318, 25207645].

cpx: conjugative plasmid expression [PMID 6102380].

Additional reviews: [PMID 11544368, 10322173, 15802241, 18792683, 24184210, 36892778].

Reactions in order:
1. CPLX0-7748 + H2O => CPXR-MONOMER + phosphate + H+ (EC 3.6.1; RXN0-7299; location: cytosol)
   enzyme: protein phosphoaspartate phosphatase, encoded by cpxA (b3911); evidence: experimental, PMID 9401031, 17259177
2. CPXR-MONOMER [cytosol] + CpxA-N-phospho-L-histidine [inner membrane (sensu Actinobacteria)] => CPLX0-7748 [cytosol] + sensor histidine kinase CpxA [inner membrane (sensu Actinobacteria)] (EC 2.7.99; CPXR-RXN)
   no enzyme is linked to this step in the database
3. ATP [cytosol] + sensor histidine kinase CpxA [inner membrane (sensu Actinobacteria)] => CpxA-N-phospho-L-histidine [inner membrane (sensu Actinobacteria)] + ADP [cytosol] (EC 2.7.13.1; CPXA-RXN)
   no enzyme is linked to this step in the database

Genes (2): cpxA, cpxR
